5,5'-(5,5'-((1R,2R)-1,2-dihydroxyethane-1,2-diyl)bis(1,3,4-oxadiazole-5,2-diyl))dibenzene-1,2,3-triol
Chlorocebus aethiops, Comparative Toxicogenomics Database, MeSH C000718387

Effects on cell and tissue processes:
- 5,5'-(5,5'-((1R,2R)-1,2-dihydroxyethane-1,2-diyl)bis(1,3,4-oxadiazole-5,2-diyl))dibenzene-1,2,3-triol results in decreased viral RNA genome replication, in Vero Cells (PMID 33887223)
- 5,5'-(5,5'-((1R,2R)-1,2-dihydroxyethane-1,2-diyl)bis(1,3,4-oxadiazole-5,2-diyl))dibenzene-1,2,3-triol results in decreased viral transcription, in Vero Cells (PMID 33887223)
